A KEGG ortholog group

## Functional classification
* KEGG Orthology (KO) > Brite Hierarchies > Protein families: genetic information processing > Spliceosome
* Enzymes > 5. Isomerases > 5.6  Isomerases altering macromolecular conformation > 5.6.2  Enzymes altering nucleic acid conformation > 5.6.2.7  DEAD-box RNA helicase
* Spliceosome > Other splicing related proteins > Spliceosome associated proteins (SAPs) > RNA helicase-like proteins

This ortholog is ATP-dependent RNA helicase DDX39.
KEGG ortholog K13182
Symbol: DDX39
EC: 5.6.2.7

## Genes in model organisms
* Homo sapiens (human): DDX39A
* Mus musculus (house mouse): Ddx39a
* Rattus norvegicus (rat): Ddx39a
* Danio rerio (zebrafish): ddx39aa, ddx39ab

## Cross-references
* GO: 0003724

## References
* Pryor A et al. Growth-regulated expression and G0-specific turnover of the mRNA that encodes URH49, a mammalian DExH/D box protein that is highly related to the mRNA export protein UAP56. Nucleic Acids Res 32:1857-65 (2004) PMID:15047853
